S1PR5
Organism: Homo sapiens
Protein name: Sphingosine 1-phosphate receptor 5

Ligands in cell-cell communication lists:
1. GNAI2 (Guanine nucleotide-binding protein G(i) subunit alpha-2): listed by CellTalkDB, EMBRACE (via LIANA), LIANA consensus, LRdb, OmniPath ligrecextra, Ramilowski 2015, iTALK; putative; PMID 32196115
2. Sphingosine 1-phosphate: listed by MEBOCOST, MetaLinksDB; metabolite receptor; metabolite activation; metabolite binding; score 995; PMID 24977489
3. ACER1 (Alkaline ceramidase 1): listed by Pavlicev 2017
4. ACER2 (Alkaline ceramidase 2): listed by Pavlicev 2017
5. ACER3 (Alkaline ceramidase 3): listed by Pavlicev 2017
6. AGT (Angiotensinogen): listed by NicheNet v1; predicted
7. APLN (Apelin): listed by NicheNet v1; predicted
8. ASAH1 (Acid ceramidase): listed by Pavlicev 2017
9. ASAH2 (Neutral ceramidase): listed by Pavlicev 2017
10. ASAH2B (Putative inactive neutral ceramidase B): listed by Pavlicev 2017
11. C5 (Complement C5): listed by NicheNet v1; predicted
12. CCL19 (C-C motif chemokine 19): listed by NicheNet v1; predicted
13. CCL20 (C-C motif chemokine 20): listed by NicheNet v1; predicted
14. CCL21 (C-C motif chemokine 21): listed by NicheNet v1; predicted
15. CCL25 (C-C motif chemokine 25): listed by NicheNet v1; predicted
16. CCL27 (C-C motif chemokine 27): listed by NicheNet v1; predicted
17. CCL28 (C-C motif chemokine 28): listed by NicheNet v1; predicted
18. CCL5 (C-C motif chemokine 5): listed by NicheNet v1; predicted
19. CORT (Cortistatin): listed by NicheNet v1; predicted
20. CXCL10 (C-X-C motif chemokine 10): listed by NicheNet v1; predicted
21. CXCL11 (C-X-C motif chemokine 11): listed by NicheNet v1; predicted
22. CXCL12 (Stromal cell-derived factor 1): listed by NicheNet v1; predicted
23. CXCL13 (C-X-C motif chemokine 13): listed by NicheNet v1; predicted
24. CXCL16 (C-X-C motif chemokine 16): listed by NicheNet v1; predicted
25. CXCL2 (C-X-C motif chemokine 2): listed by NicheNet v1; predicted
26. CXCL3 (C-X-C motif chemokine 3): listed by NicheNet v1; predicted
27. CXCL5 (C-X-C motif chemokine 5): listed by NicheNet v1; predicted
28. CXCL6 (C-X-C motif chemokine 6): listed by NicheNet v1; predicted
29. CXCL9 (C-X-C motif chemokine 9): listed by NicheNet v1; predicted
30. ENPP2 (Autotaxin): listed by Pavlicev 2017
31. GAL (Galanin peptides): listed by NicheNet v1; predicted
32. INSL5 (Insulin-like peptide INSL5): listed by NicheNet v1; predicted
33. NPY (Pro-neuropeptide Y): listed by NicheNet v1; predicted
34. PDYN (Proenkephalin-B): listed by NicheNet v1; predicted
35. PENK (Proenkephalin-A): listed by NicheNet v1; predicted
36. PF4 (Platelet factor 4): listed by NicheNet v1; predicted
37. PMCH (Pro-MCH): listed by NicheNet v1; predicted
38. PNOC (Prepronociceptin): listed by NicheNet v1; predicted
39. POMC (Pro-opiomelanocortin): listed by NicheNet v1; predicted
40. PPBP (Platelet basic protein): listed by NicheNet v1; predicted
41. PPY (Pancreatic polypeptide prohormone): listed by NicheNet v1; predicted
42. PYY (Peptide YY): listed by NicheNet v1; predicted
43. RLN3 (Relaxin-3): listed by NicheNet v1; predicted
44. SAA1 (Serum amyloid A-1 protein): listed by NicheNet v1; predicted
45. SST (Somatostatin): listed by NicheNet v1; predicted
46. Sphinganine 1-phosphate: listed by MetaLinksDB; metabolite activation; score 837